Curated chemical-gene interactions, Comparative Toxicogenomics Database (part 1 of 2)
Organism: Mus musculus

The compound results in increased expression of mRNA:
- mt-Atp6, mt-Atp8, mt-Co1, mt-Co2, mt-Co3, mt-Cytb, Idh2, Mdh2, mt-Nd1, mt-Nd2, mt-Nd3, mt-Nd4, mt-Nd4l, mt-Nd5, mt-Nd6, Ppargc1a (PMID 39695227)
- Cers1, Cers2, Chka, Degs1, Lpcat1, Lpcat2, Lpcat4, Pcyt1b, Pld1, Pld2, Sgms1, Smpd3, Sptlc1, Sptlc2, Tgfb1, Tnf (PMID 21480330)
- Abca1, Abcb11, Abcb1b, Abcc1, Abcc2, Abcc5, Abcg2, Gclc, Gsta4, Gstm1, Hmox1, Nqo1, Txnrd1 (PMID 20977460)
- Ccnb1, Dmp1, Jun, Junb, Orm1, Orm2, Pik3r5, Scarb1, Slc2a1, Stmn1, Tfrc, Vegfa, Zeb2 (PMID 19000923)
- Abcb4, Anxa1, Anxa2, Anxa3, Anxa4, Anxa5, Apoa4, Apoc2, Lpl, Plpp1, Plpp2, Plscr1 (PMID 20359477)
- Cxcl2, Icam1, Il10, Il1b, Il6, Mt1 (PMID 24742700)
- Abcg5, Abcg8, Fabp6, Fgf15, Slco1b2 (PMID 25582706)
- Abcc3, Cyp2b10, Cyp3a11 (PMID 15358766)
- Bax, Bcl2l1, Mcl1 (PMID 19433268)
- Casp1, Nlrp3, Pycard (PMID 29794447)
- Col1a1, Mmp2, Timp1 (PMID 16436656)
- Slc10a2, Slc51a, Slc51b (PMID 17256725)
- Slco1a4, Tgfbr1, Tgfbr2 (PMID 23034213)
- S100g, Sult2a2 (PMID 15824121)
- Abcc4 (PMID 18032408)
- Cyp24a1 (PMID 15489543)
- CYP3A4 (PMID 18645036)
- Dio2 (PMID 19036883)
- Nr0b2 (PMID 22982774)
- Nr1i3 (PMID 16929008)

The compound results in decreased expression of mRNA:
- Abcg8, Acaca, Acadvl, Acsl1, Apoc1, Apoc4, Ces1d, Chpt1, Cpt2, Crot, Cyp4a10, Cyp4a14, Cyp4f13, Cyp4f14, Cyp51, Fads1, Fads2, Fads6, Fasn, Hmgcs2, Hnf4a, Idh1, Lcat, Ldlr, Lypla1, Nr0b2, Nr1h3, Nr1h4, Nr1i3, Pctp, Ppara, Scd1, Srebf1 (PMID 20359477)
- Gclc, Gclm, Hmox1, Nfe2l2, Nqo1 (PMID 29794447)
- Baat, Cyp27a1, Cyp7b1, Ugt1a1 (PMID 19196849)
- Slc10a1, Slco1a1, Slco1b2 (PMID 12637555)
- Abcb11, Abcc4 (PMID 17256725)
- Cyp7a1, Cyp8b1 (PMID 16436656)
- Fbxo32, Trim63 (PMID 39695227)
- Abcc3 (PMID 25582706)
- Lpcat3 (PMID 21480330)

The compound results in increased expression of protein:
- Casp1, Il6, Nlrp3, Pycard, Tnf (PMID 29794447)
- Abcc2, Gclc, Hmox1, Txnrd1 (PMID 20977460)
- Abcc1, Abcc5 (PMID 18032408)
- Gpt, Icam1 (PMID 24742700)
- Abcc3 (PMID 16436656)
- CYP3A4 (PMID 18645036)
- Epha2 (PMID 22845314)
- Yy1 (PMID 39368342)

The compound results in decreased activity of protein:
- Cyp1a1, Cyp1a2, Cyp1b1, Cyp2a4, Cyp2b10, Cyp2c29, CYP2C9, Cyp2d22, Cyp2e1, Cyp3a11, CYP3A4 (PMID 18420780)
- Akr1c19 (PMID 15930748)

The compound results in decreased expression of protein:
- Abcb11, Abcc2, Nr1h4 (PMID 39368342)
- Abcc6 (PMID 18032408)
- Lrp2 (PMID 15375181)
- Nfe2l2 (PMID 29794447)
- Slc10a1 (PMID 16436656)

The compound affects the localization of protein:
- Abcc2 (PMID 16436656)
- Axin1 (PMID 39695235)
- Mcl1 (PMID 19433268)
- Tfeb (PMID 39695227)

The compound results in increased activity of protein:
- Dio2, Dio3 (PMID 19036883)
- Nr1h4 (PMID 22531947)

The compound results in decreased acetylation of protein:
- Atp6v1e1 (PMID 39695235)

The compound results in increased cleavage of protein:
- Casp3 (PMID 19433268)

The compound analog results in increased expression of mRNA:
- Cyp24a1 (PMID 18180267)

The compound results in increased secretion of protein:
- Gcg (PMID 23341498)

The compound results in decreased phosphorylation of protein:
- Rps6kb1 (PMID 39695227)

Interactions in context:
- NFE2L2 protein promotes the reaction [the compound results in increased expression of ABCA1 mRNA] (PMID 20977460)
- the compound promotes the reaction [NR1H3 protein results in increased expression of ABCB11 mRNA] (PMID 17256725)
- [the compound co-treated with oltipraz] results in increased expression of ABCC1 protein (PMID 18032408)
- NFE2L2 protein promotes the reaction [the compound results in increased expression of ABCC1 mRNA] (PMID 20977460)
- SMAD3 protein promotes the reaction [the compound results in increased expression of ABCC1 mRNA] (PMID 23034213)
- [the compound co-treated with oltipraz] results in increased expression of ABCC2 protein (PMID 18032408)
- NFE2L2 protein promotes the reaction [the compound results in increased expression of ABCC2 mRNA] (PMID 20977460)
- NFE2L2 protein promotes the reaction [the compound results in increased expression of ABCC2 protein] (PMID 20977460)
- [the compound co-treated with 1,4-bis(2-(3,5-dichloropyridyloxy))benzene] results in increased expression of ABCC3 mRNA (PMID 18032408)
- NFE2L2 protein promotes the reaction [the compound results in increased expression of ABCC3 mRNA] (PMID 20977460)
- NR1I3 protein affects the reaction [the compound results in increased expression of ABCC3 mRNA] (PMID 15358766)
- 1,4-bis(2-(3,5-dichloropyridyloxy))benzene promotes the reaction [the compound results in increased expression of ABCC4 mRNA] (PMID 18032408)
- [the compound co-treated with 1,4-bis(2-(3,5-dichloropyridyloxy))benzene] results in increased expression of ABCC4 protein (PMID 18032408)
- [the compound co-treated with oltipraz] results in increased expression of ABCC4 protein (PMID 18032408)
- the compound promotes the reaction [NR1H3 protein results in increased expression of ABCC4 mRNA] (PMID 17256725)
- NFE2L2 protein promotes the reaction [the compound results in increased expression of ABCC4 mRNA] (PMID 20977460)
- SMAD3 protein promotes the reaction [the compound results in increased expression of ABCC4 mRNA] (PMID 23034213)
- [the compound co-treated with oltipraz] results in increased expression of ABCC5 protein (PMID 18032408)
- NFE2L2 protein promotes the reaction [the compound results in increased expression of ABCC5 mRNA] (PMID 20977460)
- NFE2L2 protein promotes the reaction [the compound results in increased expression of ABCG2 mRNA] (PMID 20977460)
- [the compound co-treated with Pregnenolone Carbonitrile] results in increased expression of ABCG5 mRNA (PMID 20359477)
- Pregnenolone Carbonitrile inhibits the reaction [the compound results in decreased expression of ACACA mRNA] (PMID 20359477)
- Pregnenolone Carbonitrile inhibits the reaction [the compound results in decreased expression of ACSL1 mRNA] (PMID 20359477)
- AHR gene mutant form inhibits the reaction [Tetrachlorodibenzodioxin results in decreased secretion of the compound] (PMID 29452137)
- AHR gene mutant form results in decreased abundance of the compound (PMID 32679164)
- AHR gene mutant form results in increased secretion of the compound (PMID 32679164)
- Pregnenolone Carbonitrile inhibits the reaction [the compound results in increased expression of ANXA2 mRNA] (PMID 20359477)
- Pregnenolone Carbonitrile inhibits the reaction [the compound results in increased expression of ANXA3 mRNA] (PMID 20359477)
- Pregnenolone Carbonitrile inhibits the reaction [the compound results in increased expression of ANXA4 mRNA] (PMID 20359477)
- Pregnenolone Carbonitrile inhibits the reaction [the compound results in increased expression of ANXA5 mRNA] (PMID 20359477)
- the compound promotes the reaction [AXIN1 protein binds to ATP6V1E1 protein] (PMID 39695235)
- SIRT1 protein mutant form inhibits the reaction [the compound results in decreased acetylation of ATP6V1E1 protein] (PMID 39695235)
- TULP3 protein affects the reaction [the compound results in decreased acetylation of ATP6V1E1 protein] (PMID 39695235)
- 1,4-bis(2-(3,5-dichloropyridyloxy))benzene inhibits the reaction [the compound results in decreased expression of BAAT mRNA] (PMID 19196849)
- NR1I3 protein promotes the reaction [1,4-bis(2-(3,5-dichloropyridyloxy))benzene inhibits the reaction [the compound results in decreased expression of BAAT mRNA]] (PMID 19196849)
- NR1I3 protein promotes the reaction [Phenobarbital inhibits the reaction [the compound results in decreased expression of BAAT mRNA]] (PMID 19196849)
- Phenobarbital inhibits the reaction [the compound results in decreased expression of BAAT mRNA] (PMID 19196849)
- [the compound co-treated with 1,4-bis(2-(3,5-dichloropyridyloxy))benzene] results in decreased expression of BAK1 protein (PMID 19433268)
- [the compound co-treated with Phenobarbital] results in decreased expression of BAK1 protein (PMID 19433268)
- [the compound co-treated with Pregnenolone Carbonitrile] results in decreased expression of BAK1 protein (PMID 19433268)
- [the compound co-treated with 1,4-bis(2-(3,5-dichloropyridyloxy))benzene] results in decreased expression of BAX protein (PMID 19433268)
- [the compound co-treated with 1,4-bis(2-(3,5-dichloropyridyloxy))benzene] results in increased expression of BAX mRNA (PMID 19433268)
- [the compound co-treated with oltipraz] results in increased expression of BAX mRNA (PMID 19433268)
- [the compound co-treated with Phenobarbital] results in decreased expression of BAX protein (PMID 19433268)
- [the compound co-treated with Pregnenolone Carbonitrile] results in decreased expression of BAX protein (PMID 19433268)
- Phenobarbital inhibits the reaction [the compound results in increased expression of BAX mRNA] (PMID 19433268)
- 1,4-bis(2-(3,5-dichloropyridyloxy))benzene inhibits the reaction [the compound results in increased expression of BCL2L1 mRNA] (PMID 19433268)
- [the compound co-treated with oltipraz] results in increased expression of BCL2L1 mRNA (PMID 19433268)
- Phenobarbital inhibits the reaction [the compound results in increased expression of BCL2L1 mRNA] (PMID 19433268)
- Pregnenolone Carbonitrile inhibits the reaction [the compound results in increased expression of BCL2L1 mRNA] (PMID 19433268)
- Vardenafil Dihydrochloride inhibits the reaction [the compound results in increased expression of CASP1 mRNA] (PMID 29794447)
- Vardenafil Dihydrochloride inhibits the reaction [the compound results in increased expression of CASP1 protein] (PMID 29794447)
- 1,4-bis(2-(3,5-dichloropyridyloxy))benzene inhibits the reaction [the compound results in increased cleavage of CASP3 protein] (PMID 19433268)
- Phenobarbital inhibits the reaction [the compound results in increased cleavage of CASP3 protein] (PMID 19433268)
- Pregnenolone Carbonitrile inhibits the reaction [the compound results in increased cleavage of CASP3 protein] (PMID 19433268)
- Pregnenolone Carbonitrile inhibits the reaction [the compound results in decreased expression of CES1D mRNA] (PMID 20359477)
- [the compound co-treated with Pregnenolone Carbonitrile] results in increased expression of CES2A mRNA (PMID 20359477)
- SMAD3 protein promotes the reaction [the compound results in increased expression of CHKA mRNA] (PMID 23034213)
- [the compound co-treated with Pregnenolone Carbonitrile] results in decreased expression of CHPT1 mRNA (PMID 20359477)
- Pregnenolone Carbonitrile inhibits the reaction [the compound results in decreased expression of CROT mRNA] (PMID 20359477)
- 1,4-bis(2-(3,5-dichloropyridyloxy))benzene inhibits the reaction [the compound results in decreased expression of CYP27A1 mRNA] (PMID 19196849)
- NR1I3 protein promotes the reaction [1,4-bis(2-(3,5-dichloropyridyloxy))benzene inhibits the reaction [the compound results in decreased expression of CYP27A1 mRNA]] (PMID 19196849)
- NR1I3 protein promotes the reaction [Phenobarbital inhibits the reaction [the compound results in decreased expression of CYP27A1 mRNA]] (PMID 19196849)
- Phenobarbital inhibits the reaction [the compound results in decreased expression of CYP27A1 mRNA] (PMID 19196849)
- [1,4-bis(2-(3,5-dichloropyridyloxy))benzene co-treated with the compound] results in increased expression of CYP2B10 mRNA (PMID 19433268)
- [the compound co-treated with Pregnenolone Carbonitrile] results in increased expression of CYP2B10 mRNA (PMID 20359477)
- NR1I3 protein affects the reaction [the compound results in increased expression of CYP2B10 mRNA] (PMID 15358766)
- NR1I3 protein promotes the reaction [[1,4-bis(2-(3,5-dichloropyridyloxy))benzene co-treated with the compound] results in increased expression of CYP2B10 mRNA] (PMID 19433268)
- NR1I3 protein promotes the reaction [[Pregnenolone Carbonitrile co-treated with the compound] results in increased expression of CYP2B10 mRNA] (PMID 19433268)
- [Pregnenolone Carbonitrile co-treated with the compound] results in increased expression of CYP2B10 mRNA (PMID 19433268)
- [1,4-bis(2-(3,5-dichloropyridyloxy))benzene co-treated with the compound] results in increased expression of CYP39A1 mRNA (PMID 19196849)
- NR1I3 protein promotes the reaction [[1,4-bis(2-(3,5-dichloropyridyloxy))benzene co-treated with the compound] results in increased expression of CYP39A1 mRNA] (PMID 19196849)
- NR1I3 protein promotes the reaction [[Phenobarbital co-treated with the compound] results in increased expression of CYP39A1 mRNA] (PMID 19196849)
- [Phenobarbital co-treated with the compound] results in increased expression of CYP39A1 mRNA (PMID 19196849)
- [1,4-bis(2-(3,5-dichloropyridyloxy))benzene co-treated with the compound] results in increased expression of CYP3A11 mRNA (PMID 19196849)
- [the compound co-treated with dihydrotanshinone I] results in increased expression of CYP3A11 protein (PMID 36804361)
- [the compound co-treated with Pregnenolone Carbonitrile] results in increased expression of CYP3A11 mRNA (PMID 20359477)
- [the compound co-treated with Pregnenolone Carbonitrile] results in increased expression of CYP3A11 protein (PMID 36804361)
- NR1I3 protein affects the reaction [the compound results in increased expression of CYP3A11 mRNA] (PMID 15358766)
- NR1I3 protein promotes the reaction [[1,4-bis(2-(3,5-dichloropyridyloxy))benzene co-treated with the compound] results in increased expression of CYP3A11 mRNA] (PMID 19196849)
- NR1I3 protein promotes the reaction [[Phenobarbital co-treated with the compound] results in increased expression of CYP3A11 mRNA] (PMID 19196849)
- [Phenobarbital co-treated with the compound] results in increased expression of CYP3A11 mRNA (PMID 19196849)
- [the compound co-treated with Pregnenolone Carbonitrile] results in increased expression of CYP3A25 mRNA (PMID 20359477)
- VDR protein promotes the reaction [the compound results in increased expression of CYP3A4 mRNA] (PMID 18645036)
- VDR protein promotes the reaction [the compound results in increased expression of CYP3A4 protein] (PMID 18645036)
- Pregnenolone Carbonitrile inhibits the reaction [the compound results in decreased expression of CYP4A10 mRNA] (PMID 20359477)
- Pregnenolone Carbonitrile inhibits the reaction [the compound results in decreased expression of CYP4A14 mRNA] (PMID 20359477)
- [the compound co-treated with Pregnenolone Carbonitrile] results in decreased expression of CYP4F13 mRNA (PMID 20359477)
- Pregnenolone Carbonitrile inhibits the reaction [the compound results in decreased expression of CYP4F14 mRNA] (PMID 20359477)
- 1,4-bis(2-(3,5-dichloropyridyloxy))benzene inhibits the reaction [the compound results in decreased expression of CYP7A1 mRNA] (PMID 19196849)
- [the compound results in increased activity of NR1H4 protein] which results in increased expression of CYP7A1 mRNA (PMID 22531947)
- NR1I3 protein promotes the reaction [1,4-bis(2-(3,5-dichloropyridyloxy))benzene inhibits the reaction [the compound results in decreased expression of CYP7A1 mRNA]] (PMID 19196849)
- Pregnenolone Carbonitrile inhibits the reaction [the compound results in decreased expression of CYP7A1 mRNA] (PMID 20359477)
- 1,4-bis(2-(3,5-dichloropyridyloxy))benzene inhibits the reaction [the compound results in decreased expression of CYP7B1 mRNA] (PMID 19196849)
- NR1I3 protein promotes the reaction [1,4-bis(2-(3,5-dichloropyridyloxy))benzene inhibits the reaction [the compound results in decreased expression of CYP7B1 mRNA]] (PMID 19196849)
- NR1I3 protein promotes the reaction [Phenobarbital inhibits the reaction [the compound results in decreased expression of CYP7B1 mRNA]] (PMID 19196849)
- Phenobarbital inhibits the reaction [the compound results in decreased expression of CYP7B1 mRNA] (PMID 19196849)
- 1,4-bis(2-(3,5-dichloropyridyloxy))benzene inhibits the reaction [the compound results in decreased expression of CYP8B1 mRNA] (PMID 19196849)
- NR1I3 protein promotes the reaction [1,4-bis(2-(3,5-dichloropyridyloxy))benzene inhibits the reaction [the compound results in decreased expression of CYP8B1 mRNA]] (PMID 19196849)
- NR1I3 protein promotes the reaction [Phenobarbital inhibits the reaction [the compound results in decreased expression of CYP8B1 mRNA]] (PMID 19196849)
- Phenobarbital inhibits the reaction [the compound results in decreased expression of CYP8B1 mRNA] (PMID 19196849)
- Pregnenolone Carbonitrile inhibits the reaction [the compound results in decreased expression of CYP8B1 mRNA] (PMID 20359477)
- N-(2-(4-bromocinnamylamino)ethyl)-5-isoquinolinesulfonamide inhibits the reaction [the compound results in increased activity of DIO2 protein] (PMID 19036883)
- the compound inhibits the reaction [Doxazosin results in increased phosphorylation of and results in increased activity of EPHA2 protein] (PMID 22845314)
- [the compound co-treated with Pregnenolone Carbonitrile] results in increased expression of EPHX1 mRNA (PMID 20359477)
- Pregnenolone Carbonitrile inhibits the reaction [the compound results in decreased expression of FASN mRNA] (PMID 20359477)
- GNAT3 protein promotes the reaction [the compound results in increased secretion of GCG protein] (PMID 23341498)
- the compound promotes the reaction [Glucose results in increased expression of GCG protein] (PMID 39695227)
- [the compound results in increased activity of NFE2L2 protein] which results in increased expression of GCLC mRNA (PMID 17724089)
- NFE2L2 protein promotes the reaction [the compound results in increased expression of GCLC mRNA] (PMID 20977460)
- NFE2L2 protein promotes the reaction [the compound results in increased expression of GCLC protein] (PMID 20977460)
- Vardenafil Dihydrochloride inhibits the reaction [the compound results in decreased expression of GCLC mRNA] (PMID 29794447)
- [the compound results in increased activity of NFE2L2 protein] which results in increased expression of GCLM mRNA (PMID 17724089)
- Vardenafil Dihydrochloride inhibits the reaction [the compound results in decreased expression of GCLM mRNA] (PMID 29794447)
- GPBAR1 protein results in increased susceptibility to the compound (PMID 23041323)
- the compound binds to and results in increased activity of GPBAR1 protein (PMID 21454404, 23041323)
- cryptotanshinone inhibits the reaction [the compound results in increased expression of GPT protein] (PMID 36804361)
- dihydrotanshinone I inhibits the reaction [the compound results in increased expression of GPT protein] (PMID 36804361)
- Pregnenolone Carbonitrile inhibits the reaction [the compound results in increased expression of GPT protein] (PMID 36804361)
- tanshinone inhibits the reaction [the compound results in increased expression of GPT protein] (PMID 36804361)
- the compound results in increased phosphorylation of and results in decreased activity of GSK3B protein (PMID 20512997)
- NFE2L2 protein inhibits the reaction [the compound results in increased expression of GSTA4 mRNA] (PMID 20977460)
- NFE2L2 protein promotes the reaction [the compound results in increased expression of GSTM1 mRNA] (PMID 20977460)
- [the compound co-treated with Pregnenolone Carbonitrile] results in increased expression of HMGCR mRNA (PMID 20359477)
- Pregnenolone Carbonitrile inhibits the reaction [the compound results in decreased expression of HMGCS2 mRNA] (PMID 20359477)
- NFE2L2 protein promotes the reaction [the compound results in increased expression of HMOX1 protein] (PMID 20977460)
- Vardenafil Dihydrochloride inhibits the reaction [the compound results in decreased expression of HMOX1 mRNA] (PMID 29794447)
- [the compound co-treated with Pregnenolone Carbonitrile] results in decreased expression of HNF4A mRNA (PMID 20359477)
- IL10 gene mutant form results in decreased abundance of the compound (PMID 27580383)
- the compound results in increased expression of and results in increased secretion of IL1B protein (PMID 29794447)
- Vardenafil Dihydrochloride inhibits the reaction [the compound results in increased expression of and results in increased secretion of IL1B protein] (PMID 29794447)
- Vardenafil Dihydrochloride inhibits the reaction [the compound results in increased expression of IL1B mRNA] (PMID 29794447)
- Vardenafil Dihydrochloride inhibits the reaction [the compound results in increased expression of IL6 protein] (PMID 29794447)
- KCNMB1 protein results in increased susceptibility to the compound (PMID 17468198)
- [the compound co-treated with Pregnenolone Carbonitrile] results in decreased expression of LCAT mRNA (PMID 20359477)
- NR1H4 protein promotes the reaction [the compound results in increased expression of LPCAT1 mRNA] (PMID 21480330)
- SMAD3 protein promotes the reaction [the compound results in increased expression of LPCAT1 mRNA] (PMID 23034213)
- NR1H4 protein promotes the reaction [the compound results in increased expression of LPCAT2 mRNA] (PMID 21480330)
- SMAD3 protein promotes the reaction [the compound results in increased expression of LPCAT2 mRNA] (PMID 23034213)
- NR1H4 protein promotes the reaction [the compound results in increased expression of LPCAT4 mRNA] (PMID 21480330)
- SMAD3 protein promotes the reaction [the compound results in increased expression of LPCAT4 mRNA] (PMID 23034213)
- [the compound co-treated with Pregnenolone Carbonitrile] results in decreased expression of LYPLA1 mRNA (PMID 20359477)
- 1,4-bis(2-(3,5-dichloropyridyloxy))benzene inhibits the reaction [the compound affects the localization of MCL1 protein] (PMID 19433268)
- [the compound co-treated with oltipraz] results in increased expression of MCL1 mRNA (PMID 19433268)
- Phenobarbital inhibits the reaction [the compound affects the localization of MCL1 protein] (PMID 19433268)
- Phenobarbital inhibits the reaction [the compound results in increased expression of MCL1 mRNA] (PMID 19433268)

Compound: Lithocholic Acid (MeSH D008095)
